iECUMN_1333: Cysteine Metabolism
Organism: Escherichia coli UMN026
14 reactions and 25 genes.

reaction | equation | compartment | EC | gene rule | PMID
Alanyl aminopeptidase (cys-gly) | Cys Gly + H2O → L-Cysteine + Glycine | cytosol | 3.4.11.2, 3.4.13.18, 3.4.11.23, 3.4.11.1, 3.4.13.- | pepD [ECUMN_0303] or pepN [ECUMN_1126] or pepA [ECUMN_4792] or pepB [ECUMN_2843] | -
Cysteine Desulfhydrase | L-Cysteine + H2O → Hydrogen sulfide + Ammonium + Pyruvate | cytosol | 4.4.1.28, 4.4.1.8, 4.4.1.1 | tnaA [ECUMN_4239] or metC [ECUMN_3492] | -
Cysteine synthase | O-Acetyl-L-serine + Hydrogen sulfide → Acetate + L-Cysteine + H+ | cytosol | 2.5.1.47, 2.5.1.65 | cysK [ECUMN_2736] or cysM [ECUMN_2742] | -
D-cysteine desulfhydrase | D-Cysteine + H2O → Hydrogen sulfide + Ammonium + Pyruvate | cytosol | 4.4.1.15 | yedO [ECUMN_2211] | -
L-cysteine sulfinic acid desulfurase | 3-Sulfino-L-alanine + 2 H+ → L-Alanine + Sulfur dioxide | cytosol | 4.1.1.12, 4.4.1.1 | csdA [ECUMN_3140] | -
3-mercaptopyruvate sulfurtransferase | Hydrogen cyanide + Mercaptopyruvate → H+ + Pyruvate + Thiocyanate | cytosol | 2.8.1.2 | sseA [ECUMN_2841] | -
Sulfate adenyltransferase | ATP + GTP + H2O + Sulfate → Adenosine 5'-phosphosulfate + GDP + Phosphate + Diphosphate | cytosol | 2.7.7.4 | cysN [ECUMN_3075] and cysD [ECUMN_3076] | -
Adenylyl-sulfate kinase | Adenosine 5'-phosphosulfate + ATP → ADP + H+ + 3'-Phosphoadenylyl sulfate | cytosol | 2.7.1.25 | cysC [ECUMN_3074] | -
Phosphoadenylyl-sulfate reductase (thioredoxin) | 3'-Phosphoadenylyl sulfate + Reduced thioredoxin → 2 H+ + Adenosine 3',5'-bisphosphate + Sulfite + Oxidized thioredoxin | cytosol | 1.8.4.8 | (cysH [ECUMN_3090] and trxC [ECUMN_2908]) or (cysH [ECUMN_3090] and trxA [ECUMN_4305]) | -
3',5'-bisphosphate nucleotidase | H2O + Adenosine 3',5'-bisphosphate → AMP + Phosphate | cytosol | 3.1.3.7, 3.1.3.97 | cysQ [ECUMN_4751] | -
Sulfite reductase (NADPH2) | 5 H+ + 3 Nicotinamide adenine dinucleotide phosphate - reduced + Sulfite → 3 H2O + Hydrogen sulfide + 3 Nicotinamide adenine dinucleotide phosphate | cytosol | 1.8.1.2 | cysI [ECUMN_3091] and cysJ [ECUMN_3092] | -
Phosphoadenylyl-sulfate reductase (glutaredoxin) | Glutaredoxin (reduced) + 3'-Phosphoadenylyl sulfate → Glutaredoxin (oxidized) + 2 H+ + Adenosine 3',5'-bisphosphate + Sulfite | cytosol | 1.8.4.8 | (cysH [ECUMN_3090] and grxA [ECUMN_1039]) or (cysH [ECUMN_3090] and grxB [ECUMN_1238]) or (cysH [ECUMN_3090] and ydhD [ECUMN_1944]) or (cysH [ECUMN_3090] and grxC [ECUMN_4127]) | -
Serine O-acetyltransferase | Acetyl-CoA + L-Serine ⇌ O-Acetyl-L-serine + Coenzyme A | cytosol | 2.3.1.30 | cysE [ECUMN_4124] | -
S-sulfo-L-cysteine sulfite lyase | 2 Reduced glutathione + S-Sulfo-L-cysteine → L-Cysteine + Oxidized glutathione + H+ + Sulfite | cytosol | - | - | -